tjp1b (ZFIN:ZDB-GENE-070925-1)
Organism: Danio rerio
Type: Gene Ontology causal activity model

Annotated activities:
- tjp1b acts causally upstream of or within synapse assembly [PMID 25867848]
- tjp1b acts causally upstream of or within gap junction assembly [PMID 29103941]